FURA-2 detection of intracellular changes and Ca2+ binding
Measurement of intracellular calcium of submandibular glands using a high throughput plate reader. Abeer Kamal Shaalan, et al. J Biol Methods. 2017;4(3):e74. PMC6706108, F2

A. Structural changes of Fura-2 by esterase activity and Ca2+ binding. Fura-2 AM ester is Ca2+ insensitive and nonpolar. Once inside the cell, esterase enzymes sequentially cleave the AM groups to leave Fura-2-free acid (Ca2+ sensitive, polar) trapped inside the cell, where it is able to bind Ca2+. B. Carbachol is a muscarinic receptor agonist that initiates a signaling pathway, resulting in the release of Ca2+ within seconds. Fura-2 exhibits a calcium dependent excitation spectral shift to report the 340/380 ratio.
